Pathway: N-acetylmuramate degradation
Organism: Mycoplasma mycoides subsp. mycoides SC (strain CCUG 32753 / NCTC 10114 / PG1)

Class: Amino-sugar metabolism

Member: N-acetylmuramic acid 6-phosphate etherase, gene murQ (MSC_0248), UniProt Q6MTZ7, EC 4.2.1.126
  N-acetyl-D-muramate 6-phosphate + H2O = N-acetyl-D-glucosamine 6-phosphate + (R)-lactate [RHEA:26410]
  Function: Specifically catalyzes the cleavage of the D-lactyl ether substituent of MurNAc 6-phosphate, producing GlcNAc 6-phosphate and D-lactate.
  Evidence for the pathway: by sequence model
